Pathway figure: Regulation of KLFs in ECs
Paper: Krüppel-like factors and vascular wall homeostasis. Yanbo Fan, et al. J Mol Cell Biol. 2017 Oct;9(5):352-363. PMC5907833, Figure 3
Text mining of the figure suggests these Homo sapiens genes: LSS, KLF11, KLF2, KLF4

Caption: The regulation of KLFs in ECs. In ECs, laminar shear stress (LSS) upregulates, while oscillatory shear stress (OSS) downregulates KLF2 and KLF4. Epigenetic regulation (DNA methylation or histone acetylation) and MEK5–ERK5 signaling mediate the shear stress-dependent regulation of KLF2 and KLF4. KLF2, KLF4, and KLF11 potently inhibit inflammation through suppression of the NF-κB pathway. KLF11 facilitates PPARγ protective effect on ECs, while KLF2 dynamically interacts with co-activators or co-repressors to modulate cell function. Statins upregulate KLF2 in ECs.
